MNXR171660: reaction in the MetaNetX namespace

Reaction: a cytidine in mRNA + S-adenosyl-L-methionine = a 5-methylcytidine in mRNA + S-adenosyl-L-homocysteine
Not balanced or not checked.

The same reaction in each source database:
- Rhea 61464: a cytidine in mRNA + S-adenosyl-L-methionine = a 5-methylcytidine in mRNA + S-adenosyl-L-homocysteine + H(+)
